Reaction: 1,2-Diacyl-sn-glycerol(16:0/22:6(4Z,7Z,10Z,13Z,16Z,19Z)) (MNXM1091518) + ATP (MNXM3) = 1-hexadecanoyl-2-4,7,10,13,16,19-docosahexaenoyl-sn-glycerol-3-phosphate (MNXM1093532) + ADP (MNXM40333)
Not balanced or not checked.

The same reaction in each source database:
- BiGG: ADP C10H12N5O10P2 + H+ + 1-hexadecanoyl-2-4,7,10,13,16,19-docosahexaenoyl-sn-glycerol-3-phosphate = ATP C10H12N5O13P3 + 1,2-Diacyl-sn-glycerol(16:0/22:6(4Z,7Z,10Z,13Z,16Z,19Z))

Names: Diacylglycerol kinase(16:0/22:6(4Z,7Z,10Z,13Z,16Z,19Z))

Source identifiers: BiGG DAGK_PALM_DHA_c
MetaNetX MNXR155644
